# Bosch-Boonstra optic atrophy syndrome
KEGG disease H01378
Category: Nervous system disease

Bosch-Boonstra optic atrophy syndrome is an autosomal dominant disorder characterized by mild to moderate intellectual impairment and optic atrophy. Heterozygous mutations in the NR2F1 gene have been associated with this disease.

[Genes]
  NR2F1 (nuclear receptor subfamily 2 group F member 1)

[Classification]
  Human diseases in ICD-11 classification > 09 Diseases of the visual system > Disorders of the visual pathways or centres > 9C40  Disorder of the optic nerve

[Cross-references]
  ICD-11: 9C40.B0
  OMIM: 615722

[References]
  Bosch DG et al. NR2F1 mutations cause optic atrophy with intellectual disability. Am J Hum Genet 94:303-9 (2014) doi:10.1016/j.ajhg.2014.01.002
